Deamido-NAD (cpd00638) in ModelSEED biochemistry

formula C21H24N6O15P2, charge -2, mass 662.0; SMILES Nc1ncnc2c1ncn2[C@@H]1O[C@H](COP(=O)([O-])OP(=O)([O-])OC[C@H]2O[C@@H]([n+]3cccc(C(=O)[O-])c3)[C@H](O)[C@@H]2O)[C@@H](O)[C@H]1O; InChIKey SENPVEZBRZQVST-HISDBWNOSA-L

Synonyms: Deamido-NAD+; Deamino-NAD+; NAAD; NaAD; NaADN; adenosine 5'-{3-[1-(3-carboxypyridinio)-1,4-anhydro-D-ribitol-5-yl] diphosphate}; deamido-NAD(+); deamido-NAD+

KEGG C00857; MetaCyc DEAMIDO-NAD; ChEBI 58437; BiGG dnad

Formed in:
- ATP + H+ + Nicotinate ribonucleotide <=> PPi + Deamido-NAD (rxn02155, EC 2.7.7.1, 2.7.7.18)
- NAD [inside] + Deamido-NAD [outside] <=> NAD [outside] + Deamido-NAD [inside] (rxn48592)
Consumed in:
- ATP + NH3 + Deamido-NAD <=> NAD + PPi + AMP + H+ (rxn00138, EC 6.3.1.5, 6.3.5.1)
- H2O + ATP + L-Glutamine + Deamido-NAD <=> NAD + PPi + AMP + L-Glutamate + H+ (rxn00190, EC 6.3.5.1)
- H2O + Deamido-NAD => AMP + 2 H+ + Nicotinate ribonucleotide (rxn02154, EC 3.6.1.22, 3.6.1.9)
- H2CO3 + Deamido-NAD <=> AMP + 2 H+ + P2CMN (rxn46283, EC 2.5.1.143)
- ATP + Deamido-NAD <=> ADP + H+ + nicotinate-adenine dinucleotide 3'-phosphate (rxn59996)